Kyanoviridae cytidyltransferase
KEGG ortholog K27933

[Functional classification]
KEGG Orthology (KO) > Not Included in Pathway or Brite > Unclassified: genetic information processing > Viral proteins
